Regulator: CNR2
Type: protein
Organism: Homo sapiens
Identifier: P34972
Protein name: Cannabinoid receptor 2

Targets:
CNR2 up-regulates the activity of GNA15 by binding. PMID 35302493
CNR2 up-regulates the activity of GNAI1 by binding. PMID 35302493, PMID 31160049
CNR2 up-regulates the activity of GNAI2 by binding. PMID 35302493
CNR2 up-regulates the activity of GNAI3 by binding. PMID 31160049
CNR2 up-regulates the activity of GNAO1 by binding. PMID 31160049, PMID 35302493
CNR2 up-regulates the activity of GNAZ by binding. PMID 31160049, PMID 35302493